Curated chemical-gene interactions, Comparative Toxicogenomics Database
Organism: Drosophila melanogaster

Interactions in context:
- Adenosine Triphosphate promotes the reaction [MRP protein affects the transport of the compound] (PMID 15373810)

Compound: Leukotriene C4 (MeSH D017997)
